MNXR157459: Folate Transport by Oats

Reaction: sulfate [side 1] + folate [side 2] = sulfate [side 2] + folate [side 1]
Mass and charge balanced. Transport between compartments.
Compounds:
- sulfate (MNXM58; chebi:16189), O4S, charge -2, SMILES O=S(=O)([O-])[O-]
- folate (MNXM617; chebi:62501), C19H17N7O6, charge -2, SMILES NC1=NC2=C(N=C(CNC3=CC=C(C(=O)N[C@@H](CCC(=O)[O-])C(=O)[O-])C=C3)C=N2)C(=O)N1

The same reaction in each source database:
- BiGG FOLOAT2tc (Folate Transport by Oats): Sulfate [extracellular] + Folate [cytosol] = Sulfate [cytosol] + Folate [extracellular]
- VMH FOLOAT2tc: Folate [extracellular] + sulfate [cytosol] => Folate [cytosol] + sulfate [extracellular]
